Arry-380
Type: chemical
Organism: Homo sapiens
Identifier: CID:42598643

Targets:
Arry-380 (chemical) down-regulates ERBB2 by chemical inhibition. Other